Transcription factor: HELT (helt bHLH transcription factor)
Organism: Homo sapiens
Source: CollecTRI
Content: signed transcription factor to target gene interactions collected from curated and text-mined resources

Targets with no sign in the literature, counted as activated by default (1):
- HELT (helt bHLH transcription factor): ExTRI; PMID 17075071
